Category: Ileal absorptive enterocytes
Organism: Homo sapiens
Source: UniProt tissue, tissue

Members (2):
1. ACE2, TMPRSS2